Reaction: NAD+ + Coenzyme A + 3-Methyl-2-oxopentanoate <-> NADH + H+ + CO2 + 2-Methylbutanoyl-CoA (SABIO-RK)

Bos taurus: dihydrolipoyllysine-residue (2-methylpropanoyl)transferase (EC 1.2.4.4 2.3.1.168), BCKDHA (P11178), BCKDHB (P21839), DBT (P11181), BCKDHA (P11178). Source: Purification and characterization of branched chain alpha-keto acid dehydrogenase complex of bovine kidney (PMID 283398).
  Coenzyme A + NAD+ + 3-Methyl-2-oxopentanoate => NADH + 2-Methylbutanoyl-CoA + H+ + CO2; tissue kidney; cofactor Thiamine diphosphate; pH 7.4, 30 °C; concentration(3-Methyl-2-oxopentanoate) 0 to 0.002 M, Km(3-Methyl-2-oxopentanoate) 3.7e-05 M, concentration(Thiamine diphosphate) 0.0002 M, concentration(NAD+) 0.0025 M, concentration(Coenzyme A) 0.00013 M
Homo sapiens: dihydrolipoyl dehydrogenase (EC 1.2.4.4 2.3.1.168 1.8.1.4).
  Coenzyme A + 3-Methyl-2-oxopentanoate + NAD+ => 2-Methylbutanoyl-CoA + H+ + NADH + CO2; rate law Michaelis-Menten; pH 7.2, 37 °C; Km(NAD+) 4.7e-05 M, concentration(NAD+) 0.001 M, concentration(Coenzyme A) 0.0002 M, Vmax 8.5e-06 mol s^-1 g^-1, Km(Coenzyme A) 2.5e-05 M, Km(3-Methyl-2-oxopentanoate) 1.62e-05 M, concentration(Thiamine diphosphate) 0.0002 M, Vmax/Km(3-Methyl-2-oxopentanoate) 0.525 l g^-1 s^-1
Oryctolagus cuniculus: dihydrolipoyllysine-residue (2-methylpropanoyl)transferase (EC 1.2.4.4 2.3.1.168). Source: Isolation of rabbit liver branched chain alpha-ketoacid dehydrogenase and regulation by phosphorylation (PMID 7142221).
  Coenzyme A + NAD+ + 3-Methyl-2-oxopentanoate => 2-Methylbutanoyl-CoA + H+ + NADH + CO2; tissue liver; cofactor Thiamine diphosphate; rate law Michaelis-Menten; pH 7.5, 30 °C; concentration(Coenzyme A) 0.0004 M, Km(3-Methyl-2-oxopentanoate) 1.4e-05 ± 1e-06 M, concentration(3-Methyl-2-oxopentanoate) 0 to 0.0002 M, concentration(Thiamine diphosphate) 0.0004 M, concentration(NAD+) 0.001 M, Vmax 1.617e-05 ± 5e-07 mol s^-1 g^-1
Rattus norvegicus: dihydrolipoyllysine-residue (2-methylpropanoyl)transferase (EC 1.2.4.4 2.3.1.168), Bckdha (P11960), Bckdhb (P35738). Source: Branched chain 2-oxo-acid dehydrogenase complex of rat liver (PMID 658436).
  Coenzyme A + 3-Methyl-2-oxopentanoate + NAD+ => NADH + CO2 + 2-Methylbutanoyl-CoA + H+; tissue liver; activated by Mg2+; cofactor Thiamine diphosphate; rate law Michaelis-Menten; pH 7.5, 30 °C; concentration(Coenzyme A) 0.0004 M, Km(3-Methyl-2-oxopentanoate) 1.05e-05 ± 1.5e-06 M, concentration(Thiamine diphosphate) 0.0004 M, concentration(3-Methyl-2-oxopentanoate) 1e-05 to 0.0002 M, concentration(unknown compound) 1.667e-07 to 6.667e-07 katal l^-1, Vmax 1.95e-10 ± 6.667e-12 mol/s, concentration(Mg2+) 0.0018 M, concentration(NAD+) 0.001 M
  NAD+ + 3-Methyl-2-oxopentanoate + Coenzyme A => H+ + CO2 + NADH + 2-Methylbutanoyl-CoA; tissue liver; activated by Mg2+; cofactor Thiamine diphosphate; rate law Competitive product inhibition; pH 7.5, 30 °C; concentration(NADH) 0 to 8.4e-06 M, Km(NAD+) 3.87e-05 ± 1.2e-06 M, concentration(unknown compound) 1.667e-07 to 6.667e-07 katal l^-1, concentration(Coenzyme A) 0.00018 M, concentration(Thiamine diphosphate) 0.0004 M, concentration(Mg2+) 0.0018 M, concentration(NAD+) 2.5e-05 to 0.00062 M, Ki(NADH) 2.3e-05 ± 2.9e-06 M, concentration(3-Methyl-2-oxopentanoate) 0.00015 M
  3-Methyl-2-oxopentanoate + NAD+ + Coenzyme A => CO2 + 2-Methylbutanoyl-CoA + H+ + NADH; tissue liver; activated by Mg2+; inhibited by 3-Methylbutanoyl-CoA; cofactor Thiamine diphosphate; rate law Competitive inhibition; pH 7.5, 30 °C; concentration(3-Methyl-2-oxopentanoate) 0.00015 M, Km(Coenzyme A) 7.5e-06 ± 7e-07 M, concentration(Mg2+) 0.0018 M, concentration(3-Methylbutanoyl-CoA) 0 to 8.28e-05 M, concentration(Thiamine diphosphate) 0.0004 M, Ki(3-Methylbutanoyl-CoA) 1.01e-05 ± 1.1e-06 M, concentration(Coenzyme A) 5.5e-06 to 0.000425 M, concentration(NAD+) 0.001 M, concentration(unknown compound) 1.667e-07 to 6.667e-07 katal l^-1
Rattus norvegicus: dihydrolipoyl dehydrogenase (EC 1.2.4.4 2.3.1.168 1.8.1.4), Bckdha (P11960), Bckdhb (P35738), Dbt (Q99PU6), Dld (Q6P6R2), Bckdha (P11960). Source: Purification, resolution, and reconstitution of rat liver branched-chain alpha-keto acid dehydrogenase complex (PMID 3571202).
  3-Methyl-2-oxopentanoate + NAD+ + Coenzyme A => NADH + H+ + CO2 + 2-Methylbutanoyl-CoA; tissue liver; cofactor Thiamine diphosphate; rate law Michaelis-Menten; pH 7.2, 37 °C; Km(3-Methyl-2-oxopentanoate) 1e-05 M, concentration(3-Methyl-2-oxopentanoate) 0 to 0.0001 M, concentration(NAD+) 0.001 M, concentration(Coenzyme A) 0.0002 M, concentration(unknown compound) 0.0012 mg/ml, Vmax 2.5e-05 katal g^-1, concentration(unknown compound) 8.334e-05 katal l^-1, concentration(Thiamine diphosphate) 0.0002 M, concentration(unknown compound) 0.0038 mg/ml